Reaction: H2O + 5'-L-Leucyl-floxuridine <-> L-Leucine + 5-Fluorodeoxyuridine (SABIO-RK)
MetaNetX Reaction: MNXR131302

Sus scrofa: carboxylesterase (EC 3.1.1.1), Q29550. Source: Nucleoside ester prodrug substrate specificity of liver carboxylesterase (PMID 16223870).
  - H2O + 5'-L-Leucyl-floxuridine => 5-Fluorodeoxyuridine + L-Leucine; tissue liver; pH 7.4, 37 °C; kcat/Km(5'-L-Leucyl-floxuridine) 323.3 M^-1 s^-1, concentration(unknown compound) 0.044 mg/ml, Vmax 1.533e-05 ± 6.667e-07 mol s^-1 g^-1, concentration(5'-L-Leucyl-floxuridine) 7.8e-05 to 0.005 M, kcat 0.315 ± 0.01167 s^-1, Km(5'-L-Leucyl-floxuridine) 0.00097 ± 0.00013 M